Klf1 (Kruppel-like transcription factor 1 (erythroid))
Mus musculus, PhosphoSitePlus regulatory sites

Protein type: C2H2-type zinc finger protein; DNA-binding; Transcription factor
UniProt: P46099

Modified sites with a known effect (5):
- T23 phosphorylation: TLGQFLDtQEDFLKW | domain EKLF_TAD1 | function: activity, induced | process: transcription, altered | PMID 9722526
- S50 phosphorylation: PPNPTGPsLHVSLKS | function: sumoylation; molecular association, regulation; intracellular localization | protein binding: KPNB1 (induced) | note: nuclear import of KLF1 by sumoylation at K56 | PMID 24576425
- K56 sumoylation: PSLHVSLkSEDPSGE | function: sumoylation; molecular association, regulation; intracellular localization | process: cell differentiation, inhibited; carcinogenesis, inhibited; transcription, inhibited | protein binding: KPNB1 (induced); CHD-4 (induced) | note: KLF1(K54R) knockin delays the onset of age-related disorders, knockin HSCs potentiate antiaging and lifespan extension,  suppresses tumor metastasis and tumorigenesis in vivo | PMID 17938210; 24576425; 35822667
- K270 acetylation: SRRTLAPkRQAAHTC | process: cell differentiation, induced; transcription, induced | PMID 12920040
- K284 acetylation: CGHEGCGkSYSKSSH | domain zf-C2H2 | process: cell differentiation, induced; transcription, induced | PMID 12920040
